# ModE regulon

Organism: Rhodopseudomonas palustris CGA009
Source: RegPrecise 3
Regulator type: Transcription factor
Regulation mode: repressor (activator)
Size: 10 genes in 2 operons
Method: comparative genomics reconstruction; positions are relative to the first gene's start codon

Regulated operons:
Operon modE-modA-modB-modC
  Site: TTATATAGTTCTTGCATATGA at -54 (score 4.5)
  modE (RPA4718): Molybdate-responsive transcriptional regulator ModE
  modA (RPA4717): Molybdenum ABC transporter, periplasmic molybdenum-binding protein ModA (TC 3.A.1.8.1)
  modB (RPA4716): Molybdenum transport system permease protein ModB (TC 3.A.1.8.1)
  modC (RPA4715): Molybdate ABC transporter, ATP-binding protein
Operon RPA0152-RPA0151-RPA0150-RPA0149-modC2-modE
  Site: TTGTTTACTCAGATTACATAT at -79 (score 5.2)
  RPA0152: Hypothetical protein
  RPA0151: Putative ABC transporter, substrate-binding protein
  RPA0150: Putative ABC transporter, permease protein
  RPA0149: Putative ABC transporter, ATP-binding protein
  modC2 (RPA0148): ABC-type molybdate transport system, ATP-binding protein
  modE (RPA0147): Molybdate-responsive transcriptional regulator ModE

Biological process: Molybdopterin biosynthesis
Effector: Molybdate
Regulator family: ModE
Regulator locus tag: RPA0147, RPA4718
Regulog: ModE - Rhizobiales
